EC 4.1.2.48: low-specificity L-threonine aldolase (BRENDA) (part 1 of 2)
Reaction: L-allo-threonine = glycine + acetaldehyde
Class: Lyases > Carbon-carbon lyases > Aldehyde-lyases
Synonyms: GLY1, GlyA, L-TA, L-threonine aldolase, low specificity L-TA, LTA, LtaE, serine hydroxy-methyl transferase, SHMT, threonine aldolase
BRENDA pathways: threonine metabolism
KEGG pathways: Biosynthesis of secondary metabolites; Glycine, serine and threonine metabolism; Microbial metabolism in diverse environments
MetaCyc pathways: L-threonine degradation IV; glycine biosynthesis IV

Protein in Escherichia coli: ltaE (P75823) [Liu 1998a, Di Salvo 2014, Kurjatschij 2014]; studied in [Gutierrez 2008, Kim 2010, di Salvo 2014, Remesh 2015]; glyA (P0A825) (serine hydroxymethyl transferase with threonine aldolase activity; MG1655) [Zhao 2011]
Natural substrates and products in Escherichia coli: glycine + glycolaldehyde <=> L-4-hydroxythreonine (low-specificity L-threonine aldolase is involved in a serendipitous pathway that converts 3-phosphohydroxypyruvate, an intermediate in the serine biosynthesis pathway, to L-4-phosphohydroxythreonine, an intermediate in the pyridoxal-5'-phosphate synthesis pathway in a strain of Escherichia coli that lacks 4-phosphoerythronate dehydrogenase) [Kim 2010]
Substrates and products in Escherichia coli: DL-erythro-phenylserine -> glycine + benzaldehyde [Liu 1998a]; DL-threo-phenylserine -> glycine + benzaldehyde [Liu 1998a]; L-allo-threonine <=> glycine + acetaldehyde [Liu 1998a, Kim 2010]; L-threonine <=> glycine + acetaldehyde [Liu 1998a, Kim 2010, Remesh 2015]; (R)-N-Cbz-alaninal + glycine -> (2S,3R,4R)-2-amino-4-(benzyloxycarbonylamino)-3-hydroxypentanoic acid (conversion: 40%, glycine concentration: 70 mM, reaction temperature: 4°C, yield: 30%, L-erythro/L-threo: 16:84) [Gutierrez 2008]; (R)-N-Cbz-alaninal + glycine -> (2S,3S,4R)-2-amino-4-(benzyloxycarbonylamino)-3-hydroxypentanoic acid (conversion: 40%, glycine concentration: 70 mM, reaction temperature: 4°C, yield: 30%, L-erythro/L-threo: 16:84) [Gutierrez 2008]; benzyloxyacetaldehyde + glycine -> (2S,3R)-2-amino-4-(benzyloxy)-3-hydroxybutanoic acid (conversion: 45%, glycine concentration: 140 mM, reaction temperature: 25°C, yield: 30%, L-erythro/L-threo: 40:60) [Gutierrez 2008]; benzyloxyacetaldehyde + glycine -> (2S,3S)-2-amino-4-(benzyloxy)-3-hydroxybutanoic acid (conversion: 45%, glycine concentration: 140 mM, reaction temperature: 25°C, yield: 30%, L-erythro/L-threo: 40:60) [Gutierrez 2008]; N-(S)-benzyloxycarbonyl-alaninal + glycine -> (2S,3R,4S)-2-amino-4-(benzyloxycarbonylamino)-3-hydroxypentanoic acid (conversion: 54%, glycine concentration: 140 mM, reaction temperature: 25°C, yield: 27%, L-erythro/L-threo: 18:82) [Gutierrez 2008]; N-(S)-benzyloxycarbonyl-alaninal + glycine -> (2S,3S,4S)-2-amino-4-(benzyloxycarbonylamino)-3-hydroxypentanoic acid (conversion: 54%, glycine concentration: 140 mM, reaction temperature: 25°C, yield: 27%, L-erythro/L-threo: 18:82) [Gutierrez 2008]; N-benzyloxycarbonyl-3-aminopropanal + glycine -> (2S,3R)-2-amino-5-(benzyloxycarbonylamino)-3-hydroxypentanoic acid (conversion: 49%, glycine concentration: 70 mM, reaction temperature: 25°C, yield: 11%, L-erythro/L-threo: 50:50) [Gutierrez 2008]; N-benzyloxycarbonyl-3-aminopropanal + glycine -> (2S,3S)-2-amino-5-(benzyloxycarbonylamino)-3-hydroxypentanoic acid (conversion: 49%, glycine concentration: 70 mM, reaction temperature: 25°C, yield: 11%, L-erythro/L-threo: 50:50) [Gutierrez 2008]; N-benzyloxycarbonyl-glycinal + glycine -> (2S,3R)-2-amino-4-(benzyloxycarbonylamino)-3-hydroxybutanoic acid (conversion: 60%, glycine concentration: 140 mM, reaction temperature: 25°C, yield: 18%, L-erythro/L-threo: 30:70) [Gutierrez 2008]; N-benzyloxycarbonyl-glycinal + glycine -> (2S,3S)-2-amino-4-(benzyloxycarbonylamino)-3-hydroxybutanoic acid (conversion: 60%, glycine concentration: 140 mM, reaction temperature: 25°C, yield: 18%, L-erythro/L-threo: 30:70) [Gutierrez 2008]
Substrates and products in Escherichia coli: L-4-hydroxythreonine <=> glycine + glycolaldehyde (cleavage of L-4-hydroxythreonine is as efficient as cleavage of L-allo-threonine) [Kim 2010]; DL-threo-(3-methylsulfonylphenyl)serine -> glycine + 3-methylsulfonylbenzaldehyde (121% of the activity with L-threonine) [Zhao 2011]; DL-threo-(3-nitrophenyl)serine -> glycine + 3-nitrobenzaldehyde (143% of the activity with L-threonine) [Zhao 2011]; DL-threo-phenylserine -> glycine + benzaldehyde (180% of the activity with L-threonine) [Zhao 2011]; L-allo-threonine -> glycine + acetaldehyde (291% of the activity with L-threonine) [Zhao 2011]; L-threonine -> glycine + acetaldehyde [Zhao 2011, di Salvo 2014, Di Salvo 2014, Kurjatschij 2014]; L-allo-threonine -> glycine + acetaldehyde [di Salvo 2014, Di Salvo 2014]; glycine + acetaldehyde <=> L-threonine [Remesh 2015]
Cofactors in Escherichia coli: pyridoxal 5'-phosphate (contains 1 mol of pyridoxal 5'-phosphate as cofactor per mol of 36500 Da subunit) [Liu 1998a]; pyridoxal 5'-phosphate [Gutierrez 2008]; pyridoxal 5'-phosphate (dependent on) [Remesh 2015, Di Salvo 2014]
KM in Escherichia coli: 0.12 mM for DL-threo-phenylserine (pH 8.0, 30°C) [Liu 1998a]; 0.22 mM for L-allo-threonine (pH 8.0, 30°C) [Liu 1998a]; 0.24 mM for DL-erythro-phenylserine (pH 8.0, 30°C) [Liu 1998a]; 2.85 mM for L-threonine (pH 8.0, 30°C) [Liu 1998a]; 0.027 mM for L-4-hydroxythreonine (pH 8.0, 25°C) [Kim 2010]; 0.052 mM for L-allo-threonine (pH 8.0, 25°C) [Kim 2010]; 4 mM for L-threonine (pH 8.0, 25°C) [Kim 2010]; 1.5 mM for L-allo-threonine (pH 7.0, 37°C) [Zhao 2011]; 19.2 mM for DL-threo-phenylserine (pH 7.0, 37°C) [Zhao 2011]; 21.5 mM for DL-threo-(3-nitrophenyl)serine (pH 7.0, 37°C) [Zhao 2011]; 23.6 mM for DL-threo-(3-methylsulfonylphenyl)serine (pH 7.0, 37°C) [Zhao 2011]; 43.1 mM for L-threonine (pH 7.0, 37°C) [Zhao 2011]; 0.2 mM for L-allo-threonine (mutant H126NF, pH 7.0, 30°C) [di Salvo 2014]; 0.24 mM for L-allo-threonine (wild-type, pH 7.0, 30°C) [di Salvo 2014]; 0.4 mM for L-threonine (mutant F87A, pH 7.0, 30°C) [di Salvo 2014]; 0.96 mM for L-allo-threonine (mutant H126N, pH 7.0, 30°C) [di Salvo 2014]; 1.1 mM for L-threonine (mutant H83F/H126F, pH 7.0, 30°C) [di Salvo 2014]; 1.3 mM for L-allo-threonine (mutant F87A, pH 7.0, 30°C) [di Salvo 2014]; 1.3 mM for L-threonine (mutant F87D, pH 7.0, 30°C) [di Salvo 2014]; 1.7 mM for L-allo-threonine (mutant F87D, pH 7.0, 30°C) [di Salvo 2014]; 1.7 mM for L-threonine (mutant H126F, pH 7.0, 30°C) [di Salvo 2014]; 1.7 mM for L-allo-threonine (mutant H83N, pH 7.0, 30°C) [di Salvo 2014]; 3.7 mM for L-threonine (mutant K222A, pH 7.0, 30°C) [di Salvo 2014]; 5 mM for L-allo-threonine (mutant K222A, pH 7.0, 30°C) [di Salvo 2014]; 7 mM for L-threonine (mutant H83F, pH 7.0, 30°C) [di Salvo 2014]; 7 mM for L-allo-threonine (mutant H83F, pH 7.0, 30°C) [di Salvo 2014]; 19.4 mM for L-threonine (wild-type, pH 7.0, 30°C) [di Salvo 2014]; 31 mM for L-allo-threonine (mutant H83F/H126F, pH 7.0, 30°C) [di Salvo 2014]; 38 mM for L-threonine (mutant H83N, pH 7.0, 30°C) [di Salvo 2014]; 61 mM for L-threonine (mutant H126N, pH 7.0, 30°C) [di Salvo 2014]; 0.24 mM for L-allo-threonine (pH 7.0, 30°C, wild-type enzyme) [Di Salvo 2014]; 0.31 mM for L-allo-threonine (pH 7.0, 30°C, mutant enzyme F87A) [Di Salvo 2014]; 0.41 mM for L-allo-threonine (pH 7.0, 30°C, mutant enzyme F87D) [Di Salvo 2014]; 1.2 mM for L-allo-threonine (pH 7.0, 30°C, mutant enzyme K222A) [Di Salvo 2014]; 7.4 mM for L-allo-threonine (pH 7.0, 30°C, mutant enzyme H83F/H126F) [Di Salvo 2014]; 8.7 mM for L-threonine (pH 7.0, 30°C, mutant enzyme F87A) [Di Salvo 2014]
KM in Escherichia coli: 19.4 mM for L-threonine (pH 7.0, 30°C, wild-type enzyme) [Di Salvo 2014]; 21 mM for L-threonine (pH 7.0, 30°C, mutant enzyme H83F/H126F) [Di Salvo 2014]; 24.9 mM for L-threonine (pH 7.0, 30°C, mutant enzyme F87D) [Di Salvo 2014]; 72 mM for L-threonine (pH 7.0, 30°C, mutant enzyme K222A) [Di Salvo 2014]
kcat in Escherichia coli: 1.1 s-1 for L-threonine (pH 8.0, 25°C) [Kim 2010]; 1.44 s-1 for L-4-hydroxythreonine (pH 8.0, 25°C) [Kim 2010]; 3.2 s-1 for L-allo-threonine (pH 8.0, 25°C) [Kim 2010]; 0.02 s-1 for L-threonine (mutant H83F, pH 7.0, 30°C) [di Salvo 2014]; 0.06 s-1 for L-allo-threonine (mutant H83F, pH 7.0, 30°C) [di Salvo 2014]; 0.28 s-1 for L-threonine (mutant H83N, pH 7.0, 30°C) [di Salvo 2014]; 1.28 s-1 for L-allo-threonine (mutant H83N, pH 7.0, 30°C) [di Salvo 2014]; 1.87 s-1 for L-threonine (wild-type, pH 7.0, 30°C) [di Salvo 2014]; 3.55 s-1 for L-allo-threonine (wild-type, pH 7.0, 30°C) [di Salvo 2014]; 4.37 s-1 for L-threonine (mutant H126N, pH 7.0, 30°C) [di Salvo 2014]; 6 s-1 for L-threonine (mutant H126F, pH 7.0, 30°C) [di Salvo 2014]; 7.82 s-1 for L-allo-threonine (mutant H126N, pH 7.0, 30°C) [di Salvo 2014]; 9.02 s-1 for L-allo-threonine (mutant H126NF, pH 7.0, 30°C) [di Salvo 2014]; 0.0073 s-1 for L-threonine (pH 7.0, 30°C, mutant enzyme H83F/H126F) [Di Salvo 2014]; 0.028 s-1 for L-allo-threonine (pH 7.0, 30°C, mutant enzyme H83F/H126F) [Di Salvo 2014]; 0.33 s-1 for L-threonine (pH 7.0, 30°C, mutant enzyme F87D) [Di Salvo 2014]; 0.72 s-1 for L-threonine (pH 7.0, 30°C, mutant enzyme F87A) [Di Salvo 2014]; 0.72 s-1 for L-threonine (pH 7.0, 30°C, mutant enzyme K222A) [Di Salvo 2014]; 1.33 s-1 for L-allo-threonine (pH 7.0, 30°C, mutant enzyme K222A) [Di Salvo 2014]; 1.87 s-1 for L-threonine (pH 7.0, 30°C, wild-type enzyme) [Di Salvo 2014]; 1.95 s-1 for L-allo-threonine (pH 7.0, 30°C, mutant enzyme F87D) [Di Salvo 2014]; 2.7 s-1 for L-allo-threonine (pH 7.0, 30°C, mutant enzyme F87A) [Di Salvo 2014]; 3.55 s-1 for L-allo-threonine (pH 7.0, 30°C, wild-type enzyme) [Di Salvo 2014]
kcat/KM in Escherichia coli: 2.8 mM-1 s-1 for L-threonine (pH 8.0, 25°C) [Kim 2010]; 5.3 mM-1 s-1 for L-4-hydroxythreonine (pH 8.0, 25°C) [Kim 2010]; 6.2 mM-1 s-1 for L-allo-threonine (pH 8.0, 25°C) [Kim 2010]; 0.01 mM-1 s-1 for L-allo-threonine (mutant H83F, pH 7.0, 30°C) [di Salvo 2014]; 0.01 mM-1 s-1 for L-threonine (mutant H83N, pH 7.0, 30°C) [di Salvo 2014]; 0.07 mM-1 s-1 for L-threonine (mutant H126N, pH 7.0, 30°C) [di Salvo 2014]; 0.1 mM-1 s-1 for L-threonine (wild-type, pH 7.0, 30°C) [di Salvo 2014]; 0.75 mM-1 s-1 for L-allo-threonine (mutant H83N, pH 7.0, 30°C) [di Salvo 2014]; 3.53 mM-1 s-1 for L-threonine (mutant H126F, pH 7.0, 30°C) [di Salvo 2014]; 8.13 mM-1 s-1 for L-allo-threonine (mutant H126N, pH 7.0, 30°C) [di Salvo 2014]; 14.78 mM-1 s-1 for L-allo-threonine (wild-type, pH 7.0, 30°C) [di Salvo 2014]; 45.08 mM-1 s-1 for L-allo-threonine (mutant H126NF, pH 7.0, 30°C) [di Salvo 2014]; 0.00033 mM-1 s-1 for L-allo-threonine (pH 7.0, 30°C, mutant enzyme H83F/H126F) [Di Salvo 2014]; 0.0038 mM-1 s-1 for L-threonine (pH 7.0, 30°C, mutant enzyme H83F/H126F) [Di Salvo 2014]; 0.01 mM-1 s-1 for L-allo-threonine (pH 7.0, 30°C, mutant enzyme K222A) [Di Salvo 2014]; 0.013 mM-1 s-1 for L-allo-threonine (pH 7.0, 30°C, mutant enzyme F87D) [Di Salvo 2014]; 0.082 mM-1 s-1 for L-allo-threonine (pH 7.0, 30°C, mutant enzyme F87A) [Di Salvo 2014]; 0.097 mM-1 s-1 for L-allo-threonine (pH 7.0, 30°C, wild-type enzyme) [Di Salvo 2014]; 1.1 mM-1 s-1 for L-threonine (pH 7.0, 30°C, mutant enzyme K222A) [Di Salvo 2014]; 4.75 mM-1 s-1 for L-threonine (pH 7.0, 30°C, mutant enzyme F87D) [Di Salvo 2014]; 8.6 mM-1 s-1 for L-threonine (pH 7.0, 30°C, mutant enzyme F87A) [Di Salvo 2014]; 14.78 mM-1 s-1 for L-threonine (pH 7.0, 30°C, wild-type enzyme) [Di Salvo 2014]
Specific activity in Escherichia coli: 1.7 µmol/min/mg (pH 8.0, 30°C) [Liu 1998a]
Function in Escherichia coli: malfunction (knockout of the ltaE gene of wild-type Escherichia coli does not affect the cellular growth rate, while disruption of the ltaE gene of Escherichia coli GS245, whose serine hydroxymethyltransferase gene is knocked out, causes a significant decrease in the cellular growth rate, suggesting that the threonine aldolase is not a major source of cellular glycine in wild-type Escherichia coli but catalyzes an alternative pathway for cellular glycine when serine hydroxymethyltransferase is inert) [Liu 1998a]; physiological function (threonine aldolase is not a major source of cellular glycine in wild-type Escherichia coli but catalyzes an alternative pathway for cellular glycine when serine hydroxymethyltransferase is inert) [Liu 1998a]; physiological function (low-specificity L-threonine aldolase is involved in a serendipitous pathway that converts 3-phosphohydroxypyruvate, an intermediate in the serine biosynthesis pathway, to L-4-phosphohydroxythreonine, an intermediate in the pyridoxal-5'-phosphate synthesis pathway in a strain of Escherichia coli that lacks 4-phosphoerythronate dehydrogenase) [Kim 2010]; metabolism (reversible cleavage of L-3-hydroxy-alpha-amino acids to glycine and the corresponding aldehydes) [Remesh 2015]
Variants in Escherichia coli: F87A (no change in the ration of cleavage of L-threonine to L-allo-threonine) [di Salvo 2014]; F87D (mutation doubles the preference of the enzyme for L-allo-threonine) [di Salvo 2014]; H126F (300% of wild-type activity,reduced preference for the erythro-substrate) [di Salvo 2014]; H126N (60% of wild-type activity) [di Salvo 2014]; H83F (less than 1% of wild-type activity, reduced preference for the erythro-substrate) [di Salvo 2014]; H83F/H126F (able to catalyze the cleavage of both L-threonine and L-allo-threonine at a measurable rate, neither of the histidines acts as a catalytic base in the retro-aldol cleavage mechanism) [di Salvo 2014]; H83N (less than 10% of wild-type activity) [di Salvo 2014]; K222A (slight decrease in kcat and slight increase in Km values for both L-threonine and L-allo-threonine) [di Salvo 2014]; F87A (catalytic efficiency of the mutant enzyme for L-threonine is 1.7fold lower than that of the wild-type enzyme, catalytic efficiency of the mutant enzyme for L-allo-threonine is 1.2fold lower than that of the wild-type enzyme) [Di Salvo 2014]; F87D (catalytic efficiency of the mutant enzyme for L-threonine is 3.11fold lower than that of the wild-type enzyme, catalytic efficiency of the mutant enzyme for L-allo-threonine is 7.5fold lower than that of the wild-type enzyme) [Di Salvo 2014]; H83F/H126F (catalytic efficiency of the mutant enzyme for L-threonine is 3890fold lower than that of the wild-type enzyme, catalytic efficiency of the mutant enzyme for L-allo-threonine is 294fold lower than that of the wild-type enzyme) [Di Salvo 2014]; K222A (catalytic efficiency of the mutant enzyme for L-threonine is 13.4fold lower than that of the wild-type enzyme, catalytic efficiency of the mutant enzyme for L-allo-threonine is 9.7fold lower than that of the wild-type enzyme) [Di Salvo 2014]; industry (biocatalysis using threonine aldolases opens up a way to synthesise beta-hydroxy-alpha-amino acids in one step. Dichiral beta-hydroxy-alpha-amino acids are a highly valuable class of compounds from which pharmaceutically active intermediates for the synthesis of e.g. beta-sympathomimetic drugs. Methods to immobilise the L-low specificity threonine aldolase of Escherichia coli are studied. The entrapment of the enzyme into a porous network of orthosilicate appears to be the most promising method) [Kurjatschij 2014]; synthesis (biocatalysis using threonine aldolases opens up a way to synthesise beta-hydroxy-alpha-amino acids in one step. Dichiral beta-hydroxy-alpha-amino acids are a highly valuable class of compounds from which pharmaceutically active intermediates for the synthesis of e.g. beta-sympathomimetic drugs. Methods to immobilise the L-low specificity threonine aldolase of Escherichia coli are studied. The entrapment of the enzyme into a porous network of orthosilicate appears to be the most promising method) [Kurjatschij 2014]
Subunits in Escherichia coli: tetramer (4 * 36500, SDS-PAGE) [Liu 1998a]
Molecular weight in Escherichia coli: 36500 Da (4 * 36500, SDS-PAGE) [Liu 1998a]; 140000 Da (gel filtration) [Liu 1998a]
pH optimum in Escherichia coli: 8 (assay at) [Liu 1998a, Gutierrez 2008, Kim 2010]; 8.5-9 [Liu 1998a]
Temperature optimum in Escherichia coli: 30 °C (assay at) [Liu 1998a]; 65-70 °C [Liu 1998a]; 25 °C (assay at) [Kim 2010]
pH stability in Escherichia coli: 6-9.5 (30°C, 30 min, stable) [Liu 1998a]
Thermal stability in Escherichia coli: 60 °C (1 h, stable) [Liu 1998a]
Crystal structure in Escherichia coli: at 2.2 A resolution, in the unliganded form and cocrystallized with L-serine and L-threonine. No active site catalytic residue is revealed, and a structural water molecule is assumed to act as the catalytic base in the retro-aldol cleavage reaction. The very large active site opening suggests that much larger molecules than L-threonine isomers may be easily accommodated [di Salvo 2014]; hanging drop vapor diffusion, low-pH crystal structure of the enzyme at 2.1 A resolution, with a noncovalently bound uncleaved L-serine substrate, and a pyridoxal 5'-phosphate cofactor bound as an internal aldimine. This structure contrasts with other Escherichia coli L-threonine aldolase structures obtained at physiological pH that show products or substrates bound as pyridoxal 5'-phosphate-external aldimines. The non-productive binding at low-pH is due to an unusual substrate serine binding orientation in which the alpha-amino group and carboxylate group are in the wrong positions (relative to the active site residues) as a result of protonation of the alpha-amino group of the serine, as well as the active site histidines, His83 and His126. Protonation of these residues prevent the characteristic nucleophilic attack of the alpha-amino group of substrate serine on C4' of pyridoxal 5'-phosphate to form the external aldimine. At low pH the change in charge distribution at the active site can result in substrates binding in a non-productive orientation [Remesh 2015]; the crystal structure of the low-specificity L-threonine aldolase is determined at 2.2 A resolution, in the unliganded form and co-crystallized with L-serine and L-threonine [Di Salvo 2014]
Cloning in Escherichia coli: expression in Escherichia coli [di Salvo 2014]
Application in Escherichia coli: synthesis (synthesis of optically active beta-hydroxy-alpha-amino acids by immobilized Escherichia coli cells expressing the enzyme. The immobilized cells can be continuously used 10 times, yielding an average conversion rate of 60.4%) [Zhao 2011]; pharmacology (biotechnological potential for the syntheses of pharmaceutically relevant drug molecules because of the stereospecificity) [Remesh 2015]; synthesis (the enzyme may be exploited for bioorganic synthesis of L-3-hydroxyamino acids that are biologically active or constitute building blocks for pharmaceutical molecules) [Di Salvo 2014]
Names used in Escherichia coli: LtaE [Liu 1998a, Kim 2010, Kurjatschij 2014]; L-threonine aldolase [Gutierrez 2008]; LTA [Gutierrez 2008]; GlyA [Zhao 2011]; Low-specificity L-threonine aldolase [Di Salvo 2014]; low specificity threonine aldolase [Kurjatschij 2014]

Protein in Caulobacter vibrioides: CC_3093 (Q9A3V8) [Giger 2012]
Substrates and products in Caulobacter vibrioides: L-allo-threonine -> glycine + acetaldehyde [Giger 2012]; L-threonine -> glycine + acetaldehyde [Giger 2012]
KM in Caulobacter vibrioides: 0.69 mM for L-allo-threonine (wild-type, pH 8.0, 30°C) [Giger 2012]; 1-2 mM for L-allo-threonine (mutant D95L, pH 8.0, 30°C) [Giger 2012]; 1-3 mM for L-threonine (mutant D95G/E96G, pH 8.0, 30°C) [Giger 2012]; 2.5 mM for L-allo-threonine (mutant D95W, pH 8.0, 30°C) [Giger 2012]; 2.7 mM for L-allo-threonine (mutant D95Y, pH 8.0, 30°C) [Giger 2012]; 2.9 mM for L-allo-threonine (mutant D95G/E96G, pH 8.0, 30°C) [Giger 2012]; 4.4 mM for L-allo-threonine (mutant D95Y/E96T, pH 8.0, 30°C) [Giger 2012]; 7.1 mM for L-allo-threonine (mutant D95N/E96S, pH 8.0, 30°C) [Giger 2012]; 11 mM for L-allo-threonine (mutant D95C, pH 8.0, 30°C) [Giger 2012]; 13.6 mM for L-threonine (wild-type, pH 8.0, 30°C) [Giger 2012]; 32 mM for L-threonine (mutant D95N/E96S, pH 8.0, 30°C) [Giger 2012]; 44 mM for L-threonine (mutant D95C, pH 8.0, 30°C) [Giger 2012]; 44 mM for L-threonine (mutant D95W, pH 8.0, 30°C) [Giger 2012]; 50 mM for L-threonine (mutant D95M, pH 8.0, 30°C) [Giger 2012]; 53 mM for L-threonine (mutant D95L, pH 8.0, 30°C) [Giger 2012]; 63 mM for L-threonine (mutant D95Y, pH 8.0, 30°C) [Giger 2012]
kcat in Caulobacter vibrioides: 0.2 s-1 for L-threonine (mutant D95N/E96S, pH 8.0, 30°C) [Giger 2012]; 0.2 s-1 for L-allo-threonine (mutant D95N/E96S, pH 8.0, 30°C) [Giger 2012]; 0.6 s-1 for L-threonine (mutant D95G/E96G, pH 8.0, 30°C) [Giger 2012]; 3 s-1 for L-threonine (mutant D95C, pH 8.0, 30°C) [Giger 2012]; 3 s-1 for L-allo-threonine (mutant D95Y/E96T, pH 8.0, 30°C) [Giger 2012]; 3.3 s-1 for L-threonine (wild-type, pH 8.0, 30°C) [Giger 2012]; 3.5 s-1 for L-threonine (mutant D95Y, pH 8.0, 30°C) [Giger 2012]; 3.6 s-1 for L-threonine (mutant D95M, pH 8.0, 30°C) [Giger 2012]; 3.8 s-1 for L-threonine (mutant D95L, pH 8.0, 30°C) [Giger 2012]; 8.6 s-1 for L-allo-threonine (mutant D95G/E96G, pH 8.0, 30°C) [Giger 2012]; 9.6 s-1 for L-threonine (mutant D95W, pH 8.0, 30°C) [Giger 2012]; 19 s-1 for L-allo-threonine (mutant D95C, pH 8.0, 30°C) [Giger 2012]; 19 s-1 for L-allo-threonine (mutant D95W, pH 8.0, 30°C) [Giger 2012]; 20 s-1 for L-allo-threonine (wild-type, pH 8.0, 30°C) [Giger 2012]; 20 s-1 for L-allo-threonine (mutant D95Y, pH 8.0, 30°C) [Giger 2012]; 22 s-1 for L-allo-threonine (mutant D95L, pH 8.0, 30°C) [Giger 2012]
kcat/KM in Caulobacter vibrioides: 0.0016 mM-1 s-1 for L-threonine (mutant D95Y/E96T, pH 8.0, 30°C) [Giger 2012]; 0.0063 mM-1 s-1 for L-threonine (mutant D95N/E96S, pH 8.0, 30°C) [Giger 2012]; 0.028 mM-1 s-1 for L-allo-threonine (mutant D95N/E96S, pH 8.0, 30°C) [Giger 2012]; 0.046 mM-1 s-1 for L-threonine (mutant D95G/E96G, pH 8.0, 30°C) [Giger 2012]; 0.056 mM-1 s-1 for L-threonine (mutant D95Y, pH 8.0, 30°C) [Giger 2012]; 0.068 mM-1 s-1 for L-threonine (mutant D95C, pH 8.0, 30°C) [Giger 2012]; 0.072 mM-1 s-1 for L-threonine (mutant D95L, pH 8.0, 30°C) [Giger 2012]; 0.072 mM-1 s-1 for L-threonine (mutant D95M, pH 8.0, 30°C) [Giger 2012]; 0.218 mM-1 s-1 for L-threonine (mutant D95W, pH 8.0, 30°C) [Giger 2012]; 0.24 mM-1 s-1 for L-threonine (wild-type, pH 8.0, 30°C) [Giger 2012]; 0.68 mM-1 s-1 for L-allo-threonine (mutant D95Y/E96T, pH 8.0, 30°C) [Giger 2012]; 1.7 mM-1 s-1 for L-allo-threonine (mutant D95C, pH 8.0, 30°C) [Giger 2012]; 1.8 mM-1 s-1 for L-allo-threonine (mutant D95L, pH 8.0, 30°C) [Giger 2012]; 3 mM-1 s-1 for L-allo-threonine (mutant D95G/E96G, pH 8.0, 30°C) [Giger 2012]; 7.4 mM-1 s-1 for L-allo-threonine (mutant D95Y, pH 8.0, 30°C) [Giger 2012]; 7.6 mM-1 s-1 for L-allo-threonine (mutant D95W, pH 8.0, 30°C) [Giger 2012]; 29 mM-1 s-1 for L-allo-threonine (wild-type, pH 8.0, 30°C) [Giger 2012]
Variants in Caulobacter vibrioides: D176E (500fold decrease in catalytic efficiency) [Giger 2012]; D95C (less than 10% of catalytic efficiency of wild-type) [Giger 2012]; D95H/E96G (less than 10% of catalytic efficiency of wild-type) [Giger 2012]; D95L (less than 10% of catalytic efficiency of wild-type) [Giger 2012]; D95M (less than 5% of catalytic efficiency of wild-type) [Giger 2012]; D95N/E96S (less than 5% of catalytic efficiency of wild-type) [Giger 2012]; D95W (less than 2% of catalytic efficiency of wild-type) [Giger 2012]; D95Y (less than 5% of catalytic efficiency of wild-type) [Giger 2012]; D95Y/E96T (less than 10% of catalytic efficiency of wild-type) [Giger 2012]

Protein in Streptomyces coelicolor: studied in [Balk 2007, Gwon 2010]
Natural substrates and products in Streptomyces coelicolor: L-Thr -> glycine + acetaldehyde [Gwon 2010]
Substrates and products in Streptomyces coelicolor: glycine + 3,4-dihydroxybenzaldehyde -> L-threo-3,4-dihydroxyphenylserine (L-threo-3,4-dihydroxyphenylserine synthesis activity is dramatically decreased when the condensation reaction is repeated) [Balk 2007]; L-phenylserine -> ? [Balk 2007]; L-Thr -> glycine + acetaldehyde [Balk 2007]; L-threo-3,4-dihydroxyphenylserine -> glycine + 3,4-dihydroxybenzaldehyde [Balk 2007]; glycine + 3,4-dihydroxybenzaldehyde <=> L-threo-3,4-dihydroxyphenylserine + L-erythro-3,4-dihydroxyphenylserine [Gwon 2010]
Cofactors in Streptomyces coelicolor: pyridoxal 5'-phosphate (activates) [Balk 2007]; pyridoxal 5'-phosphate [Gwon 2010]
KM in Streptomyces coelicolor: 0.000002 mM for L-phenylserine (recombinant wild type enzyme, in 50 mM Tris-HCl buffer (pH 8.0)) [Balk 2007]; 0.0000026 mM for L-phenylserine (mutant enzyme H177Y, in 50 mM Tris-HCl buffer (pH 8.0)) [Balk 2007]; 0.00016 mM for L-Thr (mutant enzyme H177Y, in 50 mM Tris-HCl buffer (pH 8.0)) [Balk 2007]; 0.00018 mM for L-Thr (recombinant wild type enzyme, in 50 mM Tris-HCl buffer (pH 8.0)) [Balk 2007]; 0.0002 mM for L-threo-3,4-dihydroxyphenylserine (recombinant wild type enzyme, in 50 mM Tris-HCl buffer (pH 8.0)) [Balk 2007]; 0.00023 mM for L-threo-3,4-dihydroxyphenylserine (mutant enzyme H177Y, in 50 mM Tris-HCl buffer (pH 8.0)) [Balk 2007]
kcat in Streptomyces coelicolor: 0.000107 s-1 for L-phenylserine (recombinant wild type enzyme, in 50 mM Tris-HCl buffer (pH 8.0)) [Balk 2007]; 0.000113 s-1 for L-phenylserine (mutant enzyme H177Y, in 50 mM Tris-HCl buffer (pH 8.0)) [Balk 2007]; 0.00022 s-1 for L-threo-3,4-dihydroxyphenylserine (recombinant wild type enzyme, in 50 mM Tris-HCl buffer (pH 8.0)) [Balk 2007]; 0.00023 s-1 for L-threo-3,4-dihydroxyphenylserine (mutant enzyme H177Y, in 50 mM Tris-HCl buffer (pH 8.0)) [Balk 2007]; 0.0178 s-1 for L-Thr (mutant enzyme H177Y, in 50 mM Tris-HCl buffer (pH 8.0)) [Balk 2007]; 0.0195 s-1 for L-Thr (recombinant wild type enzyme, in 50 mM Tris-HCl buffer (pH 8.0)) [Balk 2007]
Variants in Streptomyces coelicolor: A169T (stability-enhanced mutant, half life at 63°C is 3.7 min) [Balk 2007]; D104N (stability-enhanced mutant, half life at 63°C is 5.8 min) [Balk 2007]; F18I (stability-enhanced mutant, half life at 63°C is 5.0 min, the specific activity is decreased by 45% compared to the wild type enzyme) [Balk 2007]; H177Y (stability-enhanced mutant, half life at 63°C is 14.6 min) [Balk 2007]; R241C/A287V (the mutations dramatically increase the diastereoselectivity of the reverse aldol condensation activity for L-threo-3,4-dihydroxyphenylserine) [Gwon 2010]; V86I/R241C/Y306C (the mutations dramatically increase the diastereoselectivity of the reverse aldol condensation activity for L-threo-3,4-dihydroxyphenylserine) [Gwon 2010]; Y34C (the mutation dramatically increases the diastereoselectivity of the reverse aldol condensation activity for L-threo-3,4-dihydroxyphenylserine) [Gwon 2010]; Y39C/Y306C (the mutations dramatically increase the diastereoselectivity of the reverse aldol condensation activity for L-threo-3,4-dihydroxyphenylserine) [Gwon 2010]; Y39C/Y306C/A48T (the mutations dramatically increase the diastereoselectivity of the reverse aldol condensation activity for L-threo-3,4-dihydroxyphenylserine) [Gwon 2010]; Y39C/Y306C/R316C (the mutations dramatically increase the diastereoselectivity of the reverse aldol condensation activity for L-threo-3,4-dihydroxyphenylserine) [Gwon 2010]
Subunits in Streptomyces coelicolor: homotetramer (4 * 37500, gel filtration) [Balk 2007]
Molecular weight in Streptomyces coelicolor: 37000 Da (subunit, SDS-PAGE) [Balk 2007]; 37500 Da (4 * 37500, gel filtration) [Balk 2007]; 150000 Da (gel filtration) [Balk 2007]
pH optimum in Streptomyces coelicolor: 7-8 (recombinant enzyme) [Balk 2007]
Temperature optimum in Streptomyces coelicolor: 50 °C (recombinant enzyme) [Balk 2007]
Thermal stability in Streptomyces coelicolor: 60 °C (the residual L-TA activity after a heat treatment for 20 min at 60°C is 10.6%) [Balk 2007]; 63 °C (the half-life of the wild type L-TA at 63°C is 1.3 min) [Balk 2007]
Cloning in Streptomyces coelicolor: expressed in Escherichia coli strain JM109 [Balk 2007]
Purification in Streptomyces coelicolor: Hiprep 16/10 DEAE FF column chromatography, Super Sepharose column chromatography, and HiLoad 16/10 Phenyl Sepharose HP column chromatography [Balk 2007]
Names used in Streptomyces coelicolor: L-TA [Balk 2007, Gwon 2010]; L-threonine aldolase [Balk 2007, Gwon 2010]

Protein in Pseudomonas sp.: ltaE (O50584) [Liu 1998b]
Substrates and products in Pseudomonas sp.: L-allo-threonine <=> glycine + acetaldehyde [Liu 1998b]; L-erythro-phenylserine -> glycine + benzaldehyde [Liu 1998b]; L-threo-beta-3,4-dihydroxyphenylserine -> glycine + 3,4-dihydroxybenzaldehyde [Liu 1998b]; L-threo-beta-3,4-methylenedioxyphenylserine -> ? [Liu 1998b]; L-threo-phenylserine -> glycine + benzaldehyde [Liu 1998b]; L-threonine <=> glycine + acetaldehyde [Liu 1998b]
Cofactors in Pseudomonas sp.: pyridoxal 5'-phosphate (contains 1 mol of pyridoxal 5'-phosphate per mol of 38000 da subunit. Lys207 probably functions as an essential catalytic residue, forming an internal Schiff base with the pyridoxal 5'-phosphate of the enzyme to catalyze the reversible aldol reaction) [Liu 1998b]
KM in Pseudomonas sp.: 7.3 mM for L-threo-phenylserine (pH 8.0, 30°C) [Liu 1998b]; 7.4 mM for L-threo-beta-3,4-methylenedioxyphenylserine (pH 8.0, 30°C) [Liu 1998b]; 8.3 mM for L-threo-beta-3,4-dihydroxyphenylserine (pH 8.0, 30°C) [Liu 1998b]; 10.2 mM for L-erythro-phenylserine (pH 8.0, 30°C) [Liu 1998b]; 14.6 mM for L-allo-threonine (pH 8.0, 30°C) [Liu 1998b]; 14.7 mM for L-threonine (pH 8.0, 30°C) [Liu 1998b]
Specific activity in Pseudomonas sp.: 41 µmol/min/mg (pH 8.0, 30°C) [Liu 1998b]
Variants in Pseudomonas sp.: K207A (the mutant enzyme shows no detectable enzyme activity. The mutant enzyme show the disappearance of the absorption maximum at 420 nm, indicating that the Schiff base linkage between the epsilon-amino group of the active-site lysine residue and the pyridoxal 5'-phosphate cofactor aldehyde group of the wild type is not present in the mutant enzyme) [Liu 1998b]; K207R (the mutant enzyme shows a specific activity of about 1000 times lower than that of the wild-type enzyme. The mutant enzyme show the disappearance of the absorption maximum at 420 nm, indicating that the Schiff base linkage between the epsilon-amino group of the active-site lysine residue and the pyridoxal 5'-phosphate cofactor aldehyde group of the wild type is not present in the mutant enzyme) [Liu 1998b]
Subunits in Pseudomonas sp.: tetramer (4 * 38000, SDS-PAGE) [Liu 1998b]
Molecular weight in Pseudomonas sp.: 38000 Da (4 * 38000, SDS-PAGE) [Liu 1998b]; 145000 Da (gel filtration) [Liu 1998b]
pH optimum in Pseudomonas sp.: 8 (assay at) [Liu 1998b]; 8-8.5 [Liu 1998b]
Temperature optimum in Pseudomonas sp.: 25 °C [Liu 1998b]; 30 °C (assay at) [Liu 1998b]
pH stability in Pseudomonas sp.: 5.5-9 (30°C, 30 min, stable) [Liu 1998b]
Thermal stability in Pseudomonas sp.: 25 °C (40°C, 15 min, 50% loss of activity) [Liu 1998b]
Cloning in Pseudomonas sp.: overexpression in Escherichia coli [Liu 1998b]
Names used in Pseudomonas sp.: L-TA [Liu 1998b]

References:
[Liu 1998a] Liu, J.Q.; Dairi, T.; Itoh, N.; Kataoka, M.; Shimizu, S.; Yamada, H. Gene cloning, biochemical characterization and physiological role of a thermostable low-specificity L-threonine aldolase from Escherichia coli (1998), Eur. J. Biochem., 255, 220-226.
[Liu 1998b] Liu, J.Q.; Ito, S.; Dairi, T.; Itoh, N.; Kataoka, M.; Shimizu, S.; Yamada, H. Gene cloning, nucleotide sequencing, and purification and characterization of the low-specificity L-threonine aldolase from Pseudomonas sp. strain NCIMB 10558 (1998), Appl. Environ. Microbiol., 64, 549-554.
[Balk 2007] Balk, S.H.; Yoshioka, H.; Yukawa, H.; Harayama, S. Synthesis of L-threo-3,4-dihydroxyphenylserine (L-threo-DOPS) with thermostabilized low-specific L-threonine aldolase from Streptomyces coelicolor A3(2) (2007), J. Microbiol. Biotechnol., 17, 721-727.
[Gutierrez 2008] Gutierrez, M.L.; Garrabou, X.; Agosta, E.; Servi, S.; Parella, T.; Joglar, J.; Clapes, P. Serine hydroxymethyl transferase from Streptococcus thermophilus and L-threonine aldolase from Escherichia coli as stereocomplementary biocatalysts for the synthesis of beta-hydroxy-alpha,omega-diamino acid derivatives (2008), Chemistry, 14, 4647-4656.
[Gwon 2010] Gwon, H.J.; Baik, S.H. Diastereoselective synthesis of L-threo-3,4-dihydroxyphenylserine by low-specific L-threonine aldolase mutants (2010), Biotechnol. Lett., 32, 143-149.
[Kim 2010] Kim, J.; Kershner, J.P.; Novikov, Y.; Shoemaker, R.K.; Copley, S.D. Three serendipitous pathways in E. coli can bypass a block in pyridoxal-5'-phosphate synthesis (2010), Mol. Syst. Biol., 6, 436.
[Zhao 2011] Zhao, G.H.; Li, H.; Liu, W.; Zhang, W.G.; Zhang, F.; Liu, Q.; Jiao, Q.C. Preparation of optically active beta-hydroxy-alpha-amino acid by immobilized Escherichia coli cells with serine hydroxymethyl transferase activity (2011), Amino Acids, 40, 215-220.
[di Salvo 2014] di Salvo, M.L.; Remesh, S.G.; Vivoli, M.; Ghatge, M.S.; Paiardini, A.; D'Aguanno, S.; Safo, M.K.; Contestabile, R. On the catalytic mechanism and stereospecificity of Escherichia coli L-threonine aldolase (2014), FEBS J., 281, 129-145.
[Giger 2012] Giger, L.; Toscano, M.; Bouzon, M.; Marlière, P.; Hilvert, D. A novel genetic selection system for PLP-dependent threonine aldolases (2012), Tetrahedron, 68, 7549-7557.
[Remesh 2015] Remesh, S.G.; Ghatge, M.S.; Ahmed, M.H.; Musayev, F.N.; Gandhi, A.; Chowdhury, N.; di Salvo, M.L.; Kellogg, G.E.; Contestabile, R.; Schirch, V.; Safo, M.K. Molecular basis of E. coli L-threonine aldolase catalytic inactivation at low pH (2015), Biochim. Biophys. Acta, 1854, 278-283 .
[Di Salvo 2014] Di Salvo, M.; Remesh, S.; Vivoli, M.; Ghatge, M.; Paiardini, A.; DAguanno, S.; Safo, M.; Contestabile, R. On the catalytic mechanism and stereospecificity of Escherichia coli L-threonine aldolase (2014), FEBS J., 281, 129-145 .
[Kurjatschij 2014] Kurjatschij, S.; Katzberg, M.; Bertau, M. Production and properties of threonine aldolase immobilisates (2014), J. Mol. Catal. B, 103, 3-9 .